16:2-delta9,12-CoA (cpd22615) in ModelSEED biochemistry

formula C37H58N7O17P3S, charge -4, mass 1001.0; SMILES CCC/C=C\C/C=C\CCCCCCCC(=O)SCCNC(=O)CCNC(=O)[C@H](O)C(C)(C)COP(=O)([O-])OP(=O)([O-])OC[C@H]1O[C@@H](n2cnc3c(N)ncnc32)[C@H](O)[C@@H]1OP(=O)([O-])[O-]; InChIKey CQXSJFXWARGOBE-PCRJDALTSA-J

Synonyms: (9Z,12Z)-hexadeca-9,12-dienoyl-CoA; (9Z,12Z)-hexadecadienoyl-CoA; (9Z,12Z)-hexadecadienoyl-coenzyme A(4-); 3'-phosphonatoadenosine 5'-{3-[(3R)-4-({3-[(2-{[(9Z,12Z)-hexadeca-9,12-dienoyl]sulfanyl}ethyl)amino]-3-oxopropyl}amino)-3-hydroxy-2,2-dimethyl-4-oxobutyl] diphosphate}; 9,12-cis-hexadecadienoyl-CoA; 9z,12z-hexadecadienoyl-CoA; C16:2(omega-4)-CoA(4-)

MetaCyc CPD-10254; ChEBI 76552

Formed in:
- 16:1-delta9-CoA <=> 2 H+ + 16:2-delta9,12-CoA (rxn25703, EC 1.14.99.-)
- O2 + 2 H+ + 16:1-delta9-CoA + 2 FERROCYTOCHROME-B5 <=> 2 H2O + 16:2-delta9,12-CoA + 2 FERRICYTOCHROME-B5 (rxn45453)
- O2 + 2 H+ + 16:1-delta9-CoA + Donor-H2 <=> 2 H2O + 16:2-delta9,12-CoA + Sulfur-Acceptors (rxn51037)
- O2 + 2 H+ + 16:1-delta9-CoA + 2 Fe(II)-[cytochrome b5] <=> 2 H2O + 16:2-delta9,12-CoA + 2 Fe(III)-[cytochrome b5] (rxn52022)
Consumed in:
- 16:2-delta9,12-CoA <=> 2 H+ + 16:3-delta9,12,15-CoA (rxn25704, EC 1.14.99.-)
- O2 + 2 H+ + 16:2-delta9,12-CoA + 2 FERROCYTOCHROME-B5 <=> 2 H2O + 16:3-delta9,12,15-CoA + 2 FERRICYTOCHROME-B5 (rxn44136, EC 1.14.19.13)
- O2 + 2 H+ + 16:2-delta9,12-CoA + Donor-H2 <=> 2 H2O + 16:3-delta9,12,15-CoA + Sulfur-Acceptors (rxn50683)
- O2 + 2 H+ + 16:2-delta9,12-CoA + 2 Fe(II)-[cytochrome b5] <=> 2 H2O + 16:3-delta9,12,15-CoA + 2 Fe(III)-[cytochrome b5] (rxn52236)